Organism: Escherichia coli K-12 MG1655
EC: 2.3.1.61
General function: Involved in transferase activity, transferring acyl groups
Specific function: The 2-oxoglutarate dehydrogenase complex catalyzes the overall conversion of 2-oxoglutarate to succinyl-CoA and CO(2). It contains multiple copies of three enzymatic components:2- oxoglutarate dehydrogenase (E1), dihydrolipoamide succinyltransferase (E2) and lipoamide dehydrogenase (E3)

## Reactions
Succinyl-CoA + Enzyme N6-(dihydrolipoyl)lysine <=> Coenzyme A + [Dihydrolipoyllysine-residue succinyltransferase] S-succinyldihydrolipoyllysine
Glutaryl-CoA + Enzyme N6-(dihydrolipoyl)lysine <=> Coenzyme A + [Dihydrolipoyllysine-residue succinyltransferase] S-glutaryldihydrolipoyllysine
Oxoglutaric acid + NAD + Coenzyme A => NADH + Carbon dioxide + Succinyl-CoA
a [2-oxoglutarate dehydrogenase E2 protein] N6-S-succinyldihydrolipoyl-L-lysine + Succinyl-CoA => a [2-oxoglutarate dehydrogenase E2 protein] N6-dihydrolipoyl-L-lysine + Coenzyme A

## Metabolites
alpha-Ketoglutarate; Carbon dioxide; Coenzyme A; Enzyme N6-(dihydrolipoyl)lysine; Glutaryl-CoA; Hydrogen ion; NAD; NADH; Oxoglutaric acid; Succinyl-CoA

## Gene Ontology
Component: macromolecular complex; oxoglutarate dehydrogenase complex; protein complex
Function: acyltransferase activity; binding; catalytic activity; dihydrolipoyllysine-residue succinyltransferase activity; protein binding; S-acyltransferase activity; S-succinyltransferase activity; transferase activity; transferase activity, transferring acyl groups; transferase activity, transferring acyl groups other than amino-acyl groups
Process: acetyl-CoA catabolic process; acetyl-CoA metabolic process; cellular metabolic process; coenzyme metabolic process; cofactor metabolic process; metabolic process; tricarboxylic acid cycle

## References
PMID 9278503, PMID 6376123, PMID 16738553, PMID 10739245, PMID 9677295, PMID 9298646, PMID 8905232, PMID 8950276, PMID 1554728, PMID 6376124, PMID 18723842

Protein: Dihydrolipoyllysine-residue succinyltransferase component of 2-oxoglutarate dehydrogenase complex (sucB, b0727, UniProt P0AFG6); also called 2-oxoglutarate dehydrogenase complex component E2, OGDC-E2, Dihydrolipoamide succinyltransferase component of 2-oxoglutarate dehydrogenase complex